Reaction: cannabigerolate + O2 = H2O2 + cannabichromenate
Mass and charge balanced.
Compounds:
- cannabigerolate (MNXM7146; chebi:66962), C22H31O4, charge -1, SMILES CCCCCC1=CC(O)=C(C/C=C(\C)CCC=C(C)C)C(O)=C1C(=O)[O-]
- O2 (MNXM735438; chebi:15379), O2, charge 0, SMILES O=O
- H2O2 (MNXM732620; chebi:16240), H2O2, charge 0, SMILES [H]OO[H]
- cannabichromenate (MNXM8365; chebi:167554), C22H29O4, charge -1, SMILES CCCCCC1=CC2=C(C=CC(C)(CCC=C(C)C)O2)C(O)=C1C(=O)[O-]

The same reaction in each source database:
- ModelSEED: O2 + CBGA = H2O2 + 5-hydroxy-2-methyl-2-(4-methylpent-3-enyl)-7-pentyl-chromene-6-carboxylic acid

Names: RXN-7856.c
EC numbers: 1.3.3.-
Source identifiers: ModelSEED rxn24481
MetaNetX MNXR177019
